MNXR112791: R09362

Reaction: Landomycin B (MNXM106037) = Landomycin A (MNXM738659)
Not balanced or not checked.

The same reaction in each source database:
- KEGG R09362: Landomycin B <=> Landomycin A
- ModelSEED rxn16203 (R09362): Landomycin B = Landomycin A
